Category: Long pentraxins
Organism: Homo sapiens
Source: HGNC, mainclass

Members (4):
1. NPTX1, NPTX2, PTX3, PTX4